Interference, nuclear localization of NFAT leads to Reduction, NFAT/AP-1 complex formation
Key event relationship 1017, AOP-Wiki
Upstream event: Interference, nuclear localization of NFAT
Downstream event: Reduction, NFAT/AP-1 complex formation

Taxa (evidence): Homo sapiens (high), Mus musculus (high)
Life stages: All life stages (high)
Sex: Unspecific (high)

Part of:
- Inhibition of Calcineurin Activity Leading to Impaired T-Cell Dependent Antibody Response (AOP 154)

Description:
Activated (dephosphorylated) nuclear factor of activated T cells (NFAT) is translocated into the nucleus through the molecular changes of exposing nuclear localization signal (NLS) and concomitant masking of nuclear export signal (NES) due to dephosphorylation of the SP motifs of NFAT. (Matsuda and Koyasu 2000, Zhu and McKeon 1999).
In the nucleus NFAT binds with AP 1 at the IL-2 promoter region, (Schreiber and Crabtree 1992; Jain et al. 1992) and induces transcription of IL-2 (Jain et al. 1993). In addition to IL-2, NFAT localized in the nucleus of T cells also binds to the promoter region of the other classes of cytokines including IL-4 and IL-13.
Once CN phosphatase activity is inhibited, dephosphorylation of NFAT and subsequent nuclear localization of NFAT decreases, which results in a decrease of NFAT/AP-1 complex formation at the cytokine promoter sites (Rao et al. 1997).

Biological plausibility:
As has been mentioned, NFAT has NLS and NES domains among and adjacent to the N-terminal region rich in SP motifs, and once the SP region is dephosphorylated, the NLS domain is exposed whereas the NES doman is covered, which leads to translocation of NFAT into the nucleus (Matsuda and Koyasu 2000).
It is well known from the experiments using CN inhibitors (CNIs) that interference with the nuclear localization of NFAT in T cells leads to a reduction in the formation of NFAT/AP-1 complexes, thereby suppressing transcription of IL-2, IL-4, and a number of other cytokines (Maguire et al. 2013, Jain et al. 1992, Jain et al. 1993).
In contrast to T cells, B-cell receptor-mediated increases in intracellular concentration of calcium in B cells leads to NFAT nuclear localization, thereby producing some classes of cytokines in the same manner as T-cells (Bhattacharyya et al.2011). However, there has been no report of any evidence that CNI acts directly on B cells to effect antibody production.
Expression of IL-2 receptors in dendritic cells and NKT cells is also reported to be regulated by this CN-NFAT system (Panhans-Gross A et al. 2001; Kim et al. 2010), but there is no report showing that CNIs suppress TDAR through the changes in IL-2R expression in these cells.

Empirical evidence:
The relationship of nuclear localization of NFAT leading to reduced NFAT/AP-1 complex formation bound at the promoter sites of cytokine genes in the presence of CNIs is well known as mentioned above.
Imaging flowcytometry revealed that concentration-dependent reduction of in vitro nuclear localization of NFAT was evident at the maximum concentration of 1 µM with minimal concentration of 0.1nM (Jurkat human T cell line) or 10nM (CD4+T cells from whole blood) after 2 hours treatment of tacrolimus (Maguire et al. 2013).
Gel mobility shift assays using Ar-5 human T cells stimulated with cross-linked anti-CD3 antibody showed that NFAT/AP-1 (cFos and Jun) complexes were found only in the nuclear extract with preexisting NFAT in the cytoplasm after T cell stimulation and that the NFAT/AP-1 complexes in the nucleus decreased after 2 hours treatment with CsA at 1µM (Jain et al. 1992). Decreased NFAT translocated to the nucleus, induced by FK506 at 100ng/mL (124nM) or CsA at 500ng/mL (416nM) after 2 hours treatment, hinders the formation of the functional NFAT/AP-1 complexes necessary to binding at the site of IL-2 promoters (Flanagan et al. 1991) NFAT/AP-1 complex formation was also reported to be inhibited by CNI (Rao et al. 1997).
Quantitative understanding of NFAT/AP-1 complex formation in the nucleus is insufficient although nuclear NFAT/AP-1 complex formation was shown to be inhibited by FK506 at concentrations within the range of FK506 for the inhibition of nuclear translocation of NFAT.

Uncertainties and inconsistencies:
Nothing especially

Known modulating factors:
At present, no evidence is found.

Response-response relationship:
The relationship of the interference of nuclear localization of NFAT leading to reduced NFAT/AP-1 complex formation bound at the promoter sites of cytokine genes in the presence of CNIs is well known as mentioned above.
KE1:
Dose-dependent interference with nuclear translocation of NFAT1 was observed with increasing FK506 concentrations from 0.01nM (Jarkat T cells) up to 1 μM (1000 nM). Higher concentrations induced cellular toxicity and resulted in cell death. Dose-dependent interference of nuclear NFAT1 translocation per CN inhibition was also observed in CD4+ T cells from healthy donors, again from 10nM to maximal concentrations of 1 μM (Maguire et al. 2013). Both parameters were measured after 2 hour culture of T cells with FK506.
KE2:
Reduction in generation of NFAT/AP-1 complexes can be detected using a gel shift assay (Rao et al. 1997, Jain et al. 1992, Jain et al. 1993).
Decreased NFAT translocated to the nucleus, induced by FK506 at 100ng/mL (124nM) or CsA at 500ng/mL (416nM) after 2 hours treatment, hinders the formation of the functional NFAT/AP-1 complexes necessary to binding at the site of IL-2 promoters (Flanagan et al. 1991). As mentioned above, gel mobility shift assays also showed that NFAT/AP-1 complexes were formed only in the nucleus after T cell activation with unchanged preexisting NFAT in the cytoplasm and that treatment of T cells with 1µM FK506 led to decease the levels of NFAT/AP-1 complex (Jain et al. 1992).
These findings suggest that nuclear translocation of NFAT after T cell stimulation is strongly related to the complex formation with AP-1 in the nucleus, and FK506 was shown to inhibit NFAT/AP-1 complex formation in the nucleus at the concentrations within the concentration range of FK506 for suppressing nuclear translocation of NFAT (Maguire et al. 2013).

Time scale:
Nuclear translocation of NFAT was shown to be inhibited in vitro using imaging flowcytometry after 2 hours culture of T cells with FK506 (Maguire et al. 2013), and gel mobility shift assays revealed the inhibition of nuclear translocation of NFAT and following complex formation with AP-1 within the nucleus after 2 hours culture of T cells with FK506 (Jain et al. 1992, Flanagan et al. 1991).

Feedback loops:
At present, no evidence is found.

Taxonomic applicability:
NFAT expresses in B cells, mast cells, neutrophils, granulocytes, dendritic cells, macrophages, and natural killer cells as well as T cells from humans, rodents, and other mammalian species (Rao et al. 1997).
CN-NFAT system functionality is common among mammalian species, including humans and rodents. It is also possible that FK506-induced interference with NFAT/AP-1 complex formation at the promoter site of the IL-2 gene is common among mammalian T cells, including those of humans and rodents (Flanagan et al. 1991).

References:
- Bhattacharyya, S., Deb, J., Patra, A.K., Thuy Pham, D.A., Chen, W., Vaeth, M., Berberich-Siebelt, F., Klein-Hessling, S., Lamperti, E.D., Reifenberg, K., Jellusova, J., Schweizer, A., Nitschke, L., Leich, E., Rosenwald, A., Brunner, C., Engelmann, S., Bommhardt, U., Avots, A., Müller, M.R., Kondo, E. and Serfling, E. (2011). NFATc1 affects mouse splenic B cell function by controlling the calcineurin-NFAT signaling network. The Journal of experimental medicine 208 (4): 823-39.
- Flanagan, W.M., Corthésy, B., Bram, R.J. and Crabtree, G.R. (1991). Nuclear association of a T-cell transcription factor blocked by FK-506 and cyclosporin A. Nature 352 (6338): 803-7.
- Jain, J., McCaffrey, P. G., Valge-Archer, V. E. and Rao, A. (1992). Nuclear factor of activated T cells contains Fos and Jun. Nature. 356(6372): 801-4.
- Jain, J., Miner, Z. and Rao, A. (1993). Analysis of the preexisting and nuclear forms of nuclear factor of activated T cells. Journal of immunology. 151(2): 837-48.
- Kim, T., Kim, N. and Kang, H. J. (2010). FK506 causes cellular and functional defects in human natural killer cells. Journal of leukocyte biology. 88:1089-1097.
- Maguire O, Tornatore KM, O'Loughlin KL, Venuto RC and Minderman H. (2013) Nuclear translocation of nuclear factor of activated T cells (NFAT) as a quantitative pharmacodynamic parameter for tacrolimus. Cytometry A. 83(12):1096-104.
- Matsuda, S., Koyasu, S. (2000). A second target of cyclosporin A and FK506. Tanpakushitsu kakusan koso. 45(11): 1823-31.
- Panhans-Gross, A., Novak, N., Kraft, S., and Bieber, T. (2001). Human epidermal Langerhans’ cells are targets for the immunosuppressive macrolide tacrolimus (FK506). Journal of Allergy and Clinical Immunology 107(2): 345-52.
- Rao, A., Luo, C., and Hogan, PG. (1997). Transcription factors of the NFAT family: regulation and function. Annual Review of Immunology 15: 707-47.
- Schreiber, SL., and Crabtree, GR. (1992). The mechanism of action of cyclosporin A and FK506. Immunology Today 13(4): 136-42.
- Zhu, J. and McKeon, F. (1999). NF-AT activation requires suppression of Crm1-dependent export by calcineurin. Nature. 398(6724): 256-60.